Reaction: H+ + NADPH + O2 + Deoxyloganin <-> H2O + NADP+ + Loganin (SABIO-RK)
Pathways: Biosynthesis of secondary metabolites; Metabolic pathways; Monoterpenoid biosynthesis; Ubiquinone and other terpenoid-quinone biosynthesis
KEGG Reaction: R03556